DCAF11: pathway-derived functional interactions
Reactome functional interaction network. Organism: Homo sapiens.

DCAF11 is acted on by [catalysis] COPS2, COPS3, COPS4, COPS5, COPS6, COPS7A, COPS7B, COPS8, GPS1.
DCAF11 is acted on by [expression control] CEBPB, CTCF, EP300, HNF4A, JUND, NR3C1, PPARGC1A, TCF12.
DCAF11 is functionally linked, without direction, to [same complex, shared input] CAND1, CCDC22, COMMD1, NEDD8, UBE2M.
DCAF11 is functionally linked, without direction, to [same complex] CUL4A, CUL4B, DDB1, RBX1.